MNXR173690: GTP 8,9-lyase (cyclic pyranopterin monophosphate-forming)

Reaction: GTP + H(+) + H2O = precursor Z hydrate + diphosphate
Mass and charge balanced.
Compounds:
- GTP (MNXM1103553; chebi:37565), C10H12N5O14P3, charge -4, SMILES NC1=NC2=C(N=CN2[C@@H]2O[C@H](COP(=O)([O-])OP(=O)([O-])OP(=O)([O-])[O-])[C@@H](O)[C@H]2O)C(=O)N1
- H(+) (MNXM1; mnx:PROTON), H, charge 1, SMILES [H+]
- H2O (WATER; mnx:WATER), H2O, charge 0, SMILES [H]O[H]
- precursor Z hydrate (MNXM1103916; chebi:60210), C10H14N5O8P, charge 0, SMILES NC1=NC2=C(N[C@@H]3[C@H](N2)O[C@@H]2COP(=O)(O)O[C@@H]2C3(O)O)C(=O)N1
- diphosphate (MNXM11; chebi:33019), HO7P2, charge -3, SMILES [H]OP(=O)([O-])OP(=O)([O-])[O-]
EC numbers: 4.1.99.18 (Transferred entry: 4.1.99.22 and 4.6.1.17)

The same reaction in each source database:
- ModelSEED rxn16231 (GTP 8,9-lyase (cyclic pyranopterin monophosphate-forming); MOCS1A; MoaA; MoaC; R09394; cyclic pyranopterin monophosphate synthase; molybdenum cofactor biosynthesis protein 1): H2O + GTP = PPi + H+ + Precursor Z
- ModelSEED rxn24829 (molybdenum cofactor biosynthesis protein 1; GTP 8,9-lyase (cyclic pyranopterin monophosphate-forming); MOCS1A; MoaA; MoaC; RXN-8340.c; cyclic pyranopterin monophosphate synthase): H2O + GTP = PPi + H+ + Precursor Z
- VMH HMR_7145: Water + GTP => Diphosphate + Cyclic pyranopterin monophosphate
